Lipid IV(A) biosynthesis in Rhodopseudomonas palustris (strain BisB18)

Class: Glycolipid biosynthesis

Sub-pathway: lipid IV(A) from (3R)-3-hydroxytetradecanoyl-[acyl-carrier-protein] and UDP-N-acetyl-alpha-D-glucosamine
Step 6 of 6: Tetraacyldisaccharide 4'-kinase, gene lpxK (RPC_4704), UniProt Q20XB0, EC 2.7.1.130
  a lipid A disaccharide + ATP = a lipid IVA + ADP + H(+) [RHEA:67840]
  Function: Transfers the gamma-phosphate of ATP to the 4'-position of a tetraacyldisaccharide 1-phosphate intermediate (termed DS-1-P) to form tetraacyldisaccharide 1,4'-bis-phosphate (lipid IVA).
  Evidence for the pathway: by sequence model
